Possible Homo sapiens genes, matched automatically to the figure's text: MDM2, ATM, RPL5, RPL11

Caption: MDM2’s switch from a negative to a positive regulator of p53 following DNA damage is dependent on the p53 mRNA. (A) Under normal conditions, MDM2 (in red) binds and catalyzes the ubiquitination of p53, targeting it for degradation via the 26S proteasomal pathway (of note, p53 degradation can also take place in the nucleus ()). (B) Following DNA damage, ATM phosphorylates MDM2 at Ser395 (in green) that allows MDM2 to interact with the p53 mRNA. This promotes the interaction with the 5S RNP complex and an increase in p53 synthesis. The p53 mRNA–MDM2 is required to bring ATM to the p53 polysome where it phosphorylates the nascent p53 protein to prevent MDM2-mediated degradation of the newly synthesized p53. A single synonymous mutation in the p53 mRNA at codon 22 prevents MDM2 from binding the p53 mRNA and prevents the stabilization of p53 following genotoxic stress.
Paper: The p53 mRNA: an integral part of the cellular stress response. Lucia Haronikova, et al. Nucleic Acids Res. 2019 Apr 23;47(7):3257-3271. PMC6468297, F3
Pathway figure: MDM2’s switch from a negative to a positive regulator of p53 following DNA damage is dependent on the p53 mRNA
